HIF1AN: innate immunity interactions
Curated in InnateDB. Organism: Homo sapiens.

ARNT interacts with HIF1AN (physical association). anti tag coimmunoprecipitation, epithelial cell, embryonic kidney cell line, PMID 24145445
HIF1A interacts with HIF1AN (physical association). anti bait coimmunoprecipitation, PMID 19071119; affinity chromatography technology, PMID 11641274; affinity chromatography technology, PMID 19940151; affinity chromatography technology, PMID 19696166; anti tag coimmunoprecipitation, epithelial cell, embryonic kidney cell line, PMID 24145445
HIF1AN interacts with EGLN1 (physical association). anti tag coimmunoprecipitation, epithelial cell, embryonic kidney cell line, PMID 24145445
HIF1AN interacts with TNKS (physical association). anti tag coimmunoprecipitation, epithelial cell, embryonic kidney cell line, PMID 24145445
NFKBIB interacts with HIF1AN (physical association). anti tag coimmunoprecipitation, epithelial cell, embryonic kidney cell line, PMID 24145445
NOTCH2 interacts with HIF1AN (physical association). anti tag coimmunoprecipitation, epithelial cell, embryonic kidney cell line, PMID 24145445
OTUB1 interacts with HIF1AN (physical association). anti tag coimmunoprecipitation, epithelial cell, embryonic kidney cell line, PMID 24145445
RIPK4 interacts with HIF1AN (physical association). anti tag coimmunoprecipitation, epithelial cell, embryonic kidney cell line, PMID 24145445
TNKS2 interacts with HIF1AN (physical association). anti tag coimmunoprecipitation, epithelial cell, embryonic kidney cell line, PMID 24145445